BaP to DNA adducts
KEGG network element N01374, Homo sapiens
Type: Env factor

## Definition
BaP -- (CYP1A1,CYP1B1) >> EPHX1 >> (CYP1A1,CYP1B1) -> BPDE == DNA

## Steps
1. BaP (Benzo[a]pyrene) is converted or moved to BPDE (Benzo[a]pyrene-7, 8-dihydrodiol-9, 10-oxide) by (CYP1A1,CYP1B1), then EPHX1, then (CYP1A1,CYP1B1).
2. BPDE forms a complex with DNA.

## Perturbants
* C07535 (BaP)  Benzo[a]pyrene

## Metabolites
* Benzo[a]pyrene-7,8-dihydrodiol-9,10-oxide (C14853)
* DNA (C00039)

## Genes
* CYP1A1; cytochrome P450 family 1 subfamily A member 1 (GeneID 1543)
* CYP1B1; cytochrome P450 family 1 subfamily B member 1 (GeneID 1545)
* EPHX1; epoxide hydrolase 1 (GeneID 2052)

## Network maps
* DNA adduct formation (cancer) (nt06250)

## Pathways
* Chemical carcinogenesis - DNA adducts (hsa05204)

## Diseases
* Squamous cell carcinoma (H00040)
* Non-small cell lung cancer (H00014)
* Small cell lung cancer (H00013)
* Gastric cancer (H00018)

## References
* Luch A. Nature and nurture - lessons from chemical carcinogenesis. Nat Rev Cancer 5:113-25 (2005) doi:10.1038/nrc1546
* Singh R et al. The relationship between biomarkers of oxidative DNA damage, polycyclic aromatic hydrocarbon DNA adducts, antioxidant status and genetic susceptibility following exposure to environmental air pollution in humans. Mutat Res 620:83-92 (2007) doi:10.1016/j.mrfmmm.2007.02.025
* Lodovici M et al. Benzo(a)pyrene diolepoxide (BPDE)-DNA adduct levels in leukocytes of smokers in relation to polymorphism of CYP1A1, GSTM1, GSTP1, GSTT1, and mEH. Cancer Epidemiol Biomarkers Prev 13:1342-8 (2004)
* Li D et al. In vitro benzo[a]pyrene diol epoxide-induced DNA adducts and risk of squamous cell carcinoma of head and neck. Cancer Res 67:5628-34 (2007) doi:10.1158/0008-5472.CAN-07-0983
